Biosynthesis of arbutin versus construction of the designed E
Chemical and Biocatalytic Routes to Arbutin . Hangyu Zhou, et al. Molecules. 2019 Sep;24(18):3303. PMC6766929, F5

Biosynthesis of arbutin versus construction of the designed E. coli whole cell catalyst for the one-pot production of arbutin (1) starting from benzene (8) []. Green arrows: Natural endogeneous metabolic pathway; blue arrows: artificial pathway. P450 mutant: Engineered mutants of P450-BM3 A82F/A328F; GCK: Glucokinase; PGM1: Phosphoglucomutase; UGP1: UDP-glucose pyrophosphorylase; AS: Arbutin synthase. Figure adapted with permission from []. Copyright 2018 Wiley-VCH.

Possible Homo sapiens genes, matched automatically to the figure's text: GCK, UGP2, PGM1
